alkylnitronates degradation in Acinetobacter baylyi ADP1
Subsystem of OptFlux repository model iAbaylyiV4, a genome-scale metabolic model of Acinetobacter baylyi ADP1. It holds 1 reaction and 1 gene.
The model file names no subsystems; reactions are grouped by the subsystem or pathway that their identifiers have in BiGG, VMH, KEGG or MetaCyc, so a group may be only a fragment of its pathway.

1. 2-nitropropane dioxygenase
   0.5 o2 + 2-nitropropane → no2- + acetone  (cytosol)
   Genes: ACIAD_RS07200 [ACIAD1570]